Organism: Cryptosporidium hominis TU502
Source: Library of Apicomplexan Metabolic Pathways (LAMP)

Enzymes:
- UbiB Hydroxylase
- EC Number: 1.14.13.-
- other listed genes: Chro.50138
- FAD-dependent monooxygenase; EC Number: 1.14.13.-; Gene id: Chro.80315
- Ubiquinone/menaquinone biosynthesis methyltransferase; EC Number: 2.1.1.-; Gene id: Chro.10320
- 3-demethylubiquinone-9 3-O-methyltransferase; EC Number: 2.1.1.64; Gene id: Chro.20298
- 3-demethylubiquinone-9 3-O-methyltransferase; EC Number: 2.1.1.64; Gene id: Chro.50409
- p-hydroxybenzoate-polyprenyltransferase; EC Number: 2.5.1.-; Gene id: Chro.30285
- 3-octaprenyl-4-hydroxybenzoate carboxy-lyase; EC Number: 4.1.1.-; Gene id: Missing in annotation
- Oxo-acid lyase; EC Number: 4.3.1.-; Gene id: Missing in annotation
- Coq4; EC Number: none; Gene id: Chro.10049
- ABC1 protein required for ubiquinone biosynthesis; EC Number: none; Gene id: Chro.80377

The pathway described above is: Ubiquinone metabolism

Ubiquinone, also known as coenzyme Q is an integral component of electron transport chain. In electron transport chain of inner mitochondrial membrane, ubiquinone acts as an electron carrier transferring electrons from NADH dehydrogenase (complex I), malate:quinone oxidoreductase and succinate dehydrogenase (complex II) to cytochrome bc1 complex (complex III). In the case of Cryptosporidia, the electrons are transferred to the alternative oxidase (electron transport chain). Ubiquinone is synthesised from chorimsate, which is salvaged from host as shikimate pathway is absent. The other important co-substrates involved in this pathway are glutamine, isoprenoids (terpenoid metabolism) and S-adenosyl methionine (methionine metabolism). This pathway is identical in Toxoplasma, Plasmodia, Cryptosporidia and Piroplasma species and two enzymes, oxo-acid lyase and 3-octaprenyl-4-hydroxybenzoate carboxy-lyase are missing in the genomes of all apicomplexan species.

Sources and fates of metabolites:
- substrate Chorismate, from Host
- product Pyruvate, used in Pyruvate metabolism
- substrate Glutamine, from Glutamate metabolism
- product Glutamate, used in Glutamate metabolism
- substrate All-trans-Geranyl-Geranyl-PP, from Terpenoid metabolism
- substrate S-adenosylmethionine, from Methionine metabolism
- product S-adenosylhomocysteine, used in Methionine metabolism
